Candidate Homo sapiens genes, from OCR of the figure and alias matching: CTLA4, APC, CD86, CD80, CD28, IL4, IL13

Caption: CTLA4 insufficiency may lead to autoimmune tumorigenesis through type 2 inflammatory pathways. Professional antigen-presenting cells (APC) activate T cells by providing co-stimulation through antigen-loaded MHC and CD80/CD86. CTLA4 negatively regulates of T cell activity through at least three mechanisms. CTLA4 can bind to CD80/CD86 with high affinity and sequester CD80/CD86 from CD28-mediated co-stimulation. Alternatively, CTLA4 binding to CD80/CD86 may initiate intrinsic inhibitory signaling in T cells. Furthermore, CTLA4, especially with constitutive expression by regulatory T cells, binds to CD80/CD86 and removes them from the APC by transendocytosis. CTLA4 insufficiency impairs the regulation of T cells, leading to dysregulated type 1, type 2, and type 3 immunity. The proposed pathway for tumorigenesis focuses on dysregulated IL4/IL13-driven type 2 immunity. In secondary lymphoid organs, dysregulated Th2 cell-B cell interaction may lead to the development of lymphoma. In mucosal epithelia, type 1 and type 3 immunity may inflict epithelial damage while type 2 immunity initiates a Th2 cell-epithelial cell crosstalk that potentially leads to epithelial cell transformation.
Paper: Autoimmunity as an Etiological Factor of Cancer: The Transformative Potential of Chronic Type 2 Inflammation. Chris M. Li, et al. Front Cell Dev Biol. 2021;9:664305. PMC8255631, F2
Pathway figure: Autoimmunity as an Etiological Factor of Cancer: The Transformative Potential of Chronic Type 2 Inflammation
